Pathway: UMP biosynthesis via de novo pathway
Organism: Aromatoleum aromaticum (strain DSM 19018 / LMG 30748 / EbN1) (Azoarcus sp. (strain EbN1))

Class: Pyrimidine metabolism

Sub-pathway: (S)-dihydroorotate from bicarbonate
Step 2 of 3: Aspartate carbamoyltransferase catalytic subunit, gene pyrB (AZOSEA09520), UniProt Q5P6I4, EC 2.1.3.2
  carbamoyl phosphate + L-aspartate = N-carbamoyl-L-aspartate + phosphate + H(+) [RHEA:20013]
  Function: Catalyzes the condensation of carbamoyl phosphate and aspartate to form carbamoyl aspartate and inorganic phosphate, the committed step in the de novo pyrimidine nucleotide biosynthesis pathway.
  Evidence for the pathway: by sequence model
Step 3 of 3: Dihydroorotase, gene pyrC (AZOSEA08010), UniProt Q5P6Y5, EC 3.5.2.3
  (S)-dihydroorotate + H2O = N-carbamoyl-L-aspartate + H(+) [RHEA:24296]
  Cofactors: Zn(2+)
  Function: Catalyzes the reversible cyclization of carbamoyl aspartate to dihydroorotate.
  Evidence for the pathway: by sequence model

Sub-pathway: orotate from (S)-dihydroorotate (quinone route)
Step 1 of 1: Dihydroorotate dehydrogenase (quinone), gene pyrD (AZOSEA27800), UniProt Q5P1A9, EC 1.3.5.2
  (S)-dihydroorotate + a quinone = orotate + a quinol [RHEA:30187]
  Cofactors: FMN
  Location: Cell membrane; Peripheral membrane protein
  Evidence for the pathway: by sequence model

Sub-pathway: UMP from orotate
Step 2 of 2: Orotidine 5'-phosphate decarboxylase, gene pyrF (AZOSEA12650), UniProt Q5P5M2, EC 4.1.1.23
  orotidine 5'-phosphate + H(+) = UMP + CO2 [RHEA:11596]
  Evidence for the pathway: by sequence model
